Curated chemical-gene interactions, Comparative Toxicogenomics Database
Organism: Homo sapiens

Interactions in context:
- the compound inhibits the reaction [alpha-Chlorohydrin results in increased activity of CASP2 protein] (PMID 27732882)
- the compound inhibits the reaction [chelerythrine results in increased cleavage of CASP3 protein] (PMID 26124276)
- the compound inhibits the reaction [Staurosporine results in increased cleavage of CASP3 protein] (PMID 26124276)
- the compound inhibits the reaction [alpha-Chlorohydrin results in increased activity of CASP6 protein] (PMID 27732882)
- the compound inhibits the reaction [alpha-Chlorohydrin results in increased activity of CASP8 protein] (PMID 27732882)
- the compound inhibits the reaction [alpha-Chlorohydrin results in increased activity of CASP9 protein] (PMID 27732882)
- the compound promotes the reaction [Hydrogen Peroxide results in increased expression of CXCL8 protein] (PMID 38104653)
- the compound promotes the reaction [nickel chloride results in increased expression of CXCL8 protein] (PMID 38104653)
- the compound inhibits the reaction [abexinostat results in increased cleavage of PARP1 protein] (PMID 18042714)
- the compound inhibits the reaction [epoxomicin results in increased cleavage of PARP1 protein] (PMID 20153345)

Effects on cell and tissue processes:
- the compound inhibits the reaction [3-(5-(4-(cyclopentyloxy)-2-hydroxybenzoyl)-2-((3-hydroxy-1,2-benzisoxazol-6-yl)methoxy)phenyl)propionic acid results in increased apoptotic process], in B-Lymphocytes, Cell Line, Tumor (PMID 37657595)
- the compound inhibits the reaction [aluminum maltolate results in increased apoptotic process], in Neurons, Cell Line, Tumor (PMID 24878590)
- the compound inhibits the reaction [Bortezomib promotes the reaction [abexinostat results in increased apoptotic process]], in Lymphocytes, Cell Line, Tumor (PMID 19417023)
- the compound inhibits the reaction [mirdametinib promotes the reaction [MK 2206 promotes the reaction [romidepsin results in increased apoptotic process]]], in Colon, Cell Line, Tumor (PMID 27634878)
- the compound inhibits the reaction [mirdametinib promotes the reaction [romidepsin results in increased apoptotic process]], in Colon, Cell Line, Tumor (PMID 27634878)
- the compound inhibits the reaction [mirdametinib results in increased apoptotic process], in A549 Cells (PMID 27634878)
- the compound inhibits the reaction [[MK 2206 co-treated with mirdametinib] results in increased apoptotic process], in A549 Cells (PMID 27634878)
- the compound inhibits the reaction [MK 2206 promotes the reaction [mirdametinib promotes the reaction [romidepsin results in increased apoptotic process]]], in Colon, Cell Line, Tumor (PMID 27634878)
- the compound inhibits the reaction [MK 2206 promotes the reaction [romidepsin results in increased apoptotic process]], in A549 Cells (PMID 27634878)
- the compound inhibits the reaction [MK 2206 promotes the reaction [romidepsin results in increased apoptotic process]], in Colon, Cell Line, Tumor (PMID 27634878)
- the compound inhibits the reaction [Paclitaxel results in increased apoptotic process], in Jurkat Cells (PMID 17652622)
- the compound inhibits the reaction [romidepsin promotes the reaction [mirdametinib results in increased apoptotic process]], in A549 Cells (PMID 27634878)
- the compound inhibits the reaction [romidepsin promotes the reaction [[MK 2206 co-treated with mirdametinib] results in increased apoptotic process]], in A549 Cells (PMID 27634878)
- the compound inhibits the reaction [romidepsin results in increased apoptotic process], in A549 Cells (PMID 27634878)
- the compound inhibits the reaction [romidepsin results in increased apoptotic process], in Colon, Cell Line, Tumor (PMID 27634878)
- the compound inhibits the reaction [aluminum maltolate results in decreased cell population proliferation], in Neurons, Cell Line, Tumor (PMID 24878590)
- the compound inhibits the reaction [chelerythrine results in increased chromosome condensation], in Neural Stem Cells, Cell Line, Tumor (PMID 26124276)
- the compound inhibits the reaction [Staurosporine results in increased nuclear fragmentation involved in apoptotic nuclear change], in Neural Stem Cells, Cell Line, Tumor (PMID 26124276)
- the compound inhibits the reaction [chelerythrine results in increased oncosis], in Neural Stem Cells, Cell Line, Tumor (PMID 26124276)
- the compound inhibits the reaction [Staurosporine results in increased positive regulation of apoptotic process], in Neural Stem Cells, Cell Line, Tumor (PMID 26124276)
- the compound inhibits the reaction [chelerythrine results in increased positive regulation of cysteine-type endopeptidase activity involved in execution phase of apoptosis], in Neural Stem Cells, Cell Line, Tumor (PMID 26124276)
- the compound inhibits the reaction [Staurosporine results in increased positive regulation of cysteine-type endopeptidase activity involved in execution phase of apoptosis], in Neural Stem Cells, Cell Line, Tumor (PMID 26124276)
- the compound inhibits the reaction [chelerythrine results in increased positive regulation of necrotic cell death], in Neural Stem Cells, Cell Line, Tumor (PMID 26124276)

Compound: quinoline-val-asp(OMe)-CH2-OPH (MeSH C468548)
